Organism: Homo sapiens
Source: miRTarBase
Content: experimentally tested microRNA to target interactions; genes are those of the organism named

Weak evidence from HITS-CLIP, PMID 19536157 (2):
- NPTX2 (neuronal pentraxin 2)
- NUP98 (nucleoporin 98 and 96 precursor)

Weak evidence from HITS-CLIP, PMID 23313552 (5):
ASXL2, C14orf119, FOLR1, NIF3L1, SCD

Weak evidence from HITS-CLIP, PMID 23824327 (15):
TIMM50 TTC9C PKHD1 EXTL3 ZFAND4 PKD1 TLN1 PRECSIT PAQR5 TNS4 HIVEP3 NEGR1 NCKIPSD MARCHF6 ANKFY1

Weak evidence from HITS-CLIP, PMID 24906430 (1):
- BICD2 (BICD cargo adaptor 2)

Weak evidence from HITS-CLIP, PMID 28735896 (5):
- LAD1 (ladinin 1)
- PPIL6 (peptidylprolyl isomerase like 6)
- LHFPL4 (LHFPL tetraspan subfamily member 4)
- APOM (apolipoprotein M)
- KCNK5 (potassium two pore domain channel subfamily K member 5)

Weak evidence from PAR-CLIP, PMID 20371350 (2):
CACNA1C VAV2

Weak evidence from PAR-CLIP, PMID 21572407 (1):
NUCKS1

Weak evidence from PAR-CLIP, PMID 22012620 (4):
- AP1G1 (adaptor related protein complex 1 subunit gamma 1)
- HMGA1 (high mobility group AT-hook 1)
- MBOAT2 (membrane bound glycerophospholipid O-acyltransferase 2)
- SELENOS (selenoprotein S)

Weak evidence from PAR-CLIP, PMID 22100165 (2):
- TCN2 (transcobalamin 2)
- UBE2D3 (ubiquitin conjugating enzyme E2 D3)

Weak evidence from PAR-CLIP, PMID 23592263 (21):
- IL2RB (interleukin 2 receptor subunit beta)
- BAK1 (BCL2 antagonist/killer 1)
- MSN (moesin)
- AVL9 (AVL9 cell migration associated)
- PARD6B (par-6 family cell polarity regulator beta)
- RPL22 (ribosomal protein L22)
- IFNLR1 (interferon lambda receptor 1)
- MAT1A (methionine adenosyltransferase 1A)
- SLC47A1 (solute carrier family 47 member 1)
- SETD1B (SET domain containing 1B, histone lysine methyltransferase)
- NFASC (neurofascin)
- RASL10B (RAS like family 10 member B)
- ERC1 (ELKS/RAB6-interacting/CAST family member 1)
- GLG1 (golgi glycoprotein 1)
- TBL1XR1 (TBL1X/Y related 1)
- EFTUD2 (elongation factor Tu GTP binding domain containing 2)
- HDGF (heparin binding growth factor)
- LIMD1 (LIM domain containing 1)
- TPD52L2 (TPD52 like 2)
- RPRM (reprimo, TP53 dependent G2 arrest mediator homolog)
- MAP3K2 (mitogen-activated protein kinase kinase kinase 2)

Weak evidence from PAR-CLIP, PMID 23708386 (2):
IL5RA, ZNF662

Weak evidence from PAR-CLIP, PMID 24398324 (1):
- E2F6 (E2F transcription factor 6)

Weak evidence from PAR-CLIP, PMID 26701625 (27):
HSP90AB1, NBL1, ANKRD52, ARL8A, HOXA7, SPRY4, KMT2D, FIBCD1, SMCR8, WASF2, ABL1, ADGRG1, CBX6, DBNDD1, NACC1, PYCR1, PTPA, HS6ST1, CHCHD10, CHERP, ZNF469, MICOS10-NBL1, RELA, MAPKAPK2, ELFN2,
CAMTA2, RUSF1

Weak evidence from PAR-CLIP, PMID 27292025 (3):
GPRC5B HMGN2 MCFD2

microRNA: hsa-miR-5591-5p
